Curated chemical-gene interactions, Comparative Toxicogenomics Database
Organism: Mus musculus

The compound results in decreased activity of protein:
- Ezh2 (PMID 35364107)

Interactions in context:
- the compound promotes the reaction [sodium arsenite results in increased expression of BMI1 mRNA] (PMID 35364107)
- the compound promotes the reaction [sodium arsenite results in increased expression of EZH1 mRNA] (PMID 35364107)
- the compound promotes the reaction [sodium arsenite results in increased expression of EZH2 mRNA] (PMID 35364107)
- the compound promotes the reaction [sodium arsenite results in increased expression of IL1A mRNA] (PMID 35364107)
- the compound promotes the reaction [sodium arsenite results in increased expression of IL1A protein] (PMID 35364107)
- the compound promotes the reaction [sodium arsenite results in increased expression of IL1B mRNA] (PMID 35364107)
- the compound promotes the reaction [sodium arsenite results in increased expression of IL1B protein] (PMID 35364107)
- the compound promotes the reaction [sodium arsenite results in increased expression of SUZ12 mRNA] (PMID 35364107)
- the compound promotes the reaction [sodium arsenite results in increased expression of TNF mRNA] (PMID 35364107)
- the compound promotes the reaction [sodium arsenite results in increased expression of TNF protein] (PMID 35364107)
- the compound promotes the reaction [sodium arsenite results in increased expression of YY1 mRNA] (PMID 35364107)

Effects on cell and tissue processes:
- APOE gene mutant form inhibits the reaction [the compound results in increased positive regulation of very-low-density lipoprotein particle clearance], in Adipocytes, Cells, Cultured (PMID 30971429)
- the compound results in increased positive regulation of very-low-density lipoprotein particle clearance, in Adipocytes, Cells, Cultured (PMID 30971429)

Compound: GSK-2816126 (MeSH C577920)
